anthocyanidin modification (Arabidopsis)

Organism: Arabidopsis thaliana
Source: AraCyc 15.0

Reactions in order:
1. cyanidin + UDP-α-D-glucose => cyanidin-3-O-β-D-glucoside + UDP + H+ (EC 2.4.1.115; RXN1F-775)
   enzyme: anthocyanidin 3-O-glucosyltransferase, encoded by UGT78D2 (AT5G17050.1); evidence: experimental, PMID 17277900, 15807784. Note: The At5g17050 gene has been found to encode a flavonoid 3-O-glucosyltransferase in Arabidopsis thaliana introducing a glucose group to the 3-position of the flavonoid C-ring. The gene was induced in response to plants overexpressing the PAP1 gene encoding an MYB transcription factor. Homozygote mutants bearing T-DNA insertions of the gene did not produce the protein and were found to contain significantly less anthocyanins than the wild type. The molecular function was confirmed by expressing recombinant proteins in E. coli. The enzyme accepted both anthocyanidins (cyanidin, pelargonidin and delphinidin) and flavonols (kaempferol, quercetin and myricetin) and converted them to the corresponding 3-O-glucosides. The enzyme also accepted flavonoids which have not been found in Arabidopsis (delphinidin, myricetin) [PMID 15807784].
2. cyanidin-3-O-β-D-glucoside + UDP-α-D-xylose => cyanidin 3-O-β-D-sambubioside + UDP + H+ (EC 2.4.2.51; RXN-15326)
   enzyme: cyanidin 3-O-glucoside 2-O"-xylosyltransferase, encoded by AT5G54060.1, AT5G53990.1, AT1G64910.1, AT4G27570.1, AT3G29630.1, AT4G27560.1, AT2G22930.1, AT1G50580.1, AT4G09500.2, AT5G54010.1, AT1G64920.1; evidence: computational
3. cyanidin 3-O-β-D-sambubioside + 4-coumaroyl-CoA + H+ => cyanidin 3-O-β-D-(p-coumaroyl)-sambubioside + coenzyme A (EC 2.3.1; RXN-15329)
   enzyme: cyanidin 3-O-glucoside-(2"-O-xyloside) 6"-O-acyltransferase, encoded by AT1G03940.1, AT1G03495.1; evidence: computational
4. cyanidin-3-O-β-D-glucoside + 4-coumaroyl-CoA => cyanidin 3-O-β-D-p-coumaroylglucoside + coenzyme A (EC 2.3.1; RXN-15327)
   enzyme: cyanidin 3-O-glucoside-p-coumaroyltransferase, encoded by AT1G03495.1, AT1G03940.1; evidence: computational
   follows step 1
5. cyanidin 3-O-β-D-p-coumaroylglucoside + UDP-α-D-xylose => cyanidin 3-O-β-D-(p-coumaroyl)-sambubioside + UDP (EC 2.4.2; RXN-15328)
   enzyme: cyanidin 3-O-p-coumaroylglucoside 2-O"-xylosyltransferase, encoded by AT5G54060.1, AT1G64920.1, AT2G22930.1, AT1G50580.1, AT4G27560.1, AT4G09500.2, AT4G27570.1, AT3G29630.1, AT1G64910.1, AT5G54010.1, AT5G53990.1; evidence: computational
6. cyanidin 3-O-β-D-(p-coumaroyl)-sambubioside + UDP-α-D-glucose => cyanidin 3-O-[2"-O-(xylosyl)-6"-O-(p-coumaroyl) glucoside] 5-O-glucoside + UDP (EC 2.4.1; RXN-15330)
   enzyme: cyanidin 3-O-[2"-O-(xylosyl)-6"-O-(p-coumaroyl) glucoside] 5-O-glucosyltransferase, encoded by AT4G14090.1; evidence: computational
   follows step 3
7. cyanidin 3-O-[2"-O-(xylosyl)-6"-O-(p-coumaroyl) glucoside] 5-O-glucoside + malonyl-CoA + H+ => cyanidin 3-O-[2"-O-(xylosyl)-6"-O-(p-coumaroyl) glucoside] 5-O-malonylglucoside + coenzyme A (EC 2.3.1; RXN-15331)
   enzyme: cyanidin 3-O-[2"-O-(xylosyl)-6"-O-(p-coumaroyl) glucoside] 5-O-glucoside malonyltransferase, encoded by AT3G29590.1; evidence: computational
8. cyanidin 3-O-[2"-O-(xylosyl)-6"-O-(p-coumaroyl) glucoside] 5-O-malonylglucoside + 1-O-sinapoyl-β-D-glucose => cyanidin 3-O-[2"-O-(2"'-O-(sinapoyl) xylosyl) 6"-O-(p-coumaroyl) glucoside] 5-O-[6""-O-(malonyl) glucoside + D-glucopyranose (EC 2.3.1; RXN-15332)
   enzyme: cyanidin 3-O-[2"-O-(2"'-O-(sinapoyl) xylosyl) 6"-O-(p-coumaroyl) glucoside] 5-O-[6""-O-(malonyl) glucoside] sinapoyltransferase, encoded by AT3G12240.1, AT2G23000.1, AT3G12230.1; evidence: computational
   enzyme: cyanidin 3-O-[2"-O-(2"'-O-(sinapoyl) xylosyl) 6"-O-(p-coumaroyl) glucoside] 5-O-[6""-O-(malonyl) glucoside] sinapoyltransferase, encoded by AT2G23000.1; evidence: experimental, PMID 17600138, 15807784, 15908604
9. cyanidin 3-O-[2"-O-(2"'-O-(sinapoyl) xylosyl) 6"-O-(p-coumaroyl) glucoside] 5-O-[6""-O-(malonyl) glucoside + 1-O-sinapoyl-β-D-glucose => cyanidin 3-O-[2"-O-(2"'-O-(sinapoyl) xylosyl) 6"-O-(p-O-(glucosyl)-p-coumaroyl) glucoside] 5-O-[6""-O-(malonyl) glucoside + sinapate + H+ (EC 2.4.1; RXN-15333)
   enzyme: cyanidin 3-O-[2"-O-(2"'-O-(sinapoyl) xylosyl) 6"-O-(p-O-(glucosyl)-p-coumaroyl) glucoside] 5-O-[6""-O-(malonyl) glucoside] acylglucose glucosyltransferase, encoded by AT3G62740.1, AT4G27820.1, AT3G62750.2, AT4G27830.1; evidence: computational

Genes (28): UGT78D2, UF3GT, AT5G53990, AT1G64910, AT4G27570, AT3G29630, AT4G27560, AT2G22930, AT1G50580, AT4G09500, AT5G54010, AT1G64920, AT1G03940, AT1G03495, AT4G14090, AT5MAT, SCPL15, scpl10, scpl14, BGLU7, BGLU9, BGLU8, BGLU10, AT2G18560, AT4G36770, AT2G18570, UGT78D3, AT5G17040

Identifier: PWY-7450
Synonyms: Arabidopsis anthocyanin A11 biosynthesis
Pathway class: Anthocyanin Biosynthesis
Linked pathways: cyanidin -> anthocyanin biosynthesis
Evidence: experimental
References: PMID 20035037, 11830144, 15807784, 21899608, 17425720, 17292360, 17600138, 23298714

Summary:
The phenylpropanoid biosynthesis (see phenylpropanoid biosynthesis, initial reactions, phenylpropanoid biosynthesis) generates a multitude of compounds involved in structural integrity, plant defense and interactions with the biotic and abiotic environment [PMID 20035037]. It is also the gateway to a number of phenylpropanoid derivatives, for instance flavonoids which fulfill important roles in the reproduction and survival of plants. The model plant Arabidopsis thaliana represents the most thoroughly researched plant in terms of elucidating the biosynthetic routes, enzymes, encoding genes and regulatory aspects of the diverse compound classes originating from the basic phenylpropanoids. Descendants of this compounds, e.g. simple anthocyanins are often further modified by sequential hydroxylation, methylation, glucosylation and acylation which often results in complex anthocyanin structures such as the main anthocyanin found in Arabidopsis, i.e. -O-(2 [PMID 11830144]. Such modifications are discussed as metabolic events which may alter light-absorption properties, stabilize pigments, effect water solubility, lower enzymatic degradation and enhance their bioavailability in diet.

The pathway depicted above describes the biosynthetic route of this compound also referred to as A11 according to the classification of [PMID 15807784]. Although the various steps leading to A11 have been enzymatically characterized and the reaction sequence is supported by experimental data certain modifications may still occur in a different order, for instance the xylosylation [PMID 21899608] or early acylation [PMID 17425720] of cyanidin-3-O-β-D-glucoside which is illustrated by the fork in the pathway which eventually merges into the formation of cyanidin 3-O-β-D-(p-coumaroyl)-sambubioside. Nevertheless, in general the biosynthetic route to A11 is thought to proceed in a defined order rather than in a network of reactions [PMID 17425720].

Oftentimes enzymes catalyzing modification steps in secondary metabolism are characterized by broad substrate specificity and may not be identifiable through sequence homology which requires variegated approaches including transcriptomics and metabolomics analyses [PMID 17425720, 15807784, 17292360, 15908604]. The xylosylation at C-2" and the coumaryolation at C-6" appear to be the first modifications of cyanidin-3-O-β-D-glucoside because cyanidin 3,5-di-O-β-D-glucoside is not a suitable acceptor for the corresponding cyanidin 2"-xylosyltransferase [PMID 21899608] and cyanidin 6"-coumaroyltransferase [PMID 17425720]. Following the 5-O-glucosylation of cyanidin 3-O-β-D-(p-coumaroyl)-sambubioside [PMID 15807784] malonysation of the 5-Oglucose moiety is next because the cyanidin 5-O-glucoside 6"-O-malonyltransferase (5MaT) does not accept more advanced modified cyanide where the coumaroyl group has been further glucosylated [PMID 17292360]. In vivo experiments with Arabidopsis mutants with a knocked out serine carboxypeptidase-like (SCPL) enzyme that catalyzes sinapoylation indicate that this is the second to last step in the A11 formation [PMID 17600138] which biosynthesis is finalized by an acylglucose dependent anthocyanin glucosyltransferase [PMID 23298714].
